MNXR162148: Phospholipase D (18:1(9Z)/20:4(5Z,8Z,11Z,14Z)) (phosphatidylcholine)

Reaction: 1-9-octadecenoyl-2-5,8,11,14-eicosatetraenoyl-sn-glycerol-3-phosphate + choline = Phosphatidylcholine(18:1(9Z)/20:4(5Z,8Z,11Z,14Z)) + H2O
Not balanced or not checked.
Compounds:
- 1-9-octadecenoyl-2-5,8,11,14-eicosatetraenoyl-sn-glycerol-3-phosphate (MNXM1093558; biggM:pa1819Z204n6)
- choline (MNXM90; chebi:15354), C5H14NO, charge 1, SMILES C[N+](C)(C)CCO
- Phosphatidylcholine(18:1(9Z)/20:4(5Z,8Z,11Z,14Z)) (MNXM1093772; biggM:pc1819Z204n6)
- H2O (WATER; mnx:WATER), H2O, charge 0, SMILES [H]O[H]

The same reaction in each source database:
- BiGG PLDPC_OLE_ARA_c (Phospholipase D (18:1(9Z)/20:4(5Z,8Z,11Z,14Z)) (phosphatidylcholine)): Choline C5H14NO + H+ + 1-9-octadecenoyl-2-5,8,11,14-eicosatetraenoyl-sn-glycerol-3-phosphate = H2O H2O + Phosphatidylcholine(18:1(9Z)/20:4(5Z,8Z,11Z,14Z))
